# MPZL1 (myelin protein zero like 1)

Organism: Homo sapiens
Source: PhosphoSitePlus regulatory sites

Modified sites with a known effect (2):
- Y241 phosphorylation: SHQGPVIyAQLDHSG | function: molecular association, regulation | process: cell adhesion, altered | protein binding: SHP-2 (induced) | PMID 11751924
- Y263 phosphorylation: NKSESVVyADIRKN_ | function: molecular association, regulation | process: cell adhesion, altered | protein binding: SHP-2 (induced) | PMID 11751924

Protein type: Adaptor/scaffold; Membrane protein, integral
UniProt: O95297
